Casp3 mouse PMID:27986952
GO-CAM causal activity model. Organism: Mus musculus.

Activities:
1. activity of Casp3 [direct assay: PMID 27986952]
   occurs in: B-1 B cell [PMID 27986952]

Gene products: Casp3